MAP3K10: pathway-derived functional interactions
Reactome functional interaction network. Organism: Homo sapiens.

- MAP3K10 acts on [activation] MAP2K3, MAP2K6.
- MAP3K10 acts on [catalysis] MAP2K4.
- MAP3K10 is acted on by [expression control] REST.